Caption: Schematic of the proposed neural pathway that underlies the salience-evoked pupil response. CG, Ciliary ganglion; CNF, mesencephalic cuneiform nucleus; EW, Edinger–Westphal nucleus; IC, inferior colliculus, PON, pretectal olivary nucleus; SCi, intermediate layers of superior colliculus; SCs, superficial layer of superior colliculus; SCG, superior cervical ganglion; Spinal: spinal cord.
Paper: Transient Pupil Response Is Modulated by Contrast-Based Saliency. Chin-An Wang, et al. J Neurosci. 2014 Jan 8;34(2):408-417. PMC6608151, F8
Pathway figure: Schematic of the proposed neural pathway that underlies the salience-evoked pupil response
